Drug: Byakkokaninjinto extract (JP18)
KEGG drug D07035
Also called: Byakkokaninjinto

## Properties
Component: Gypsum, Anemarrhena rhizome, Glycyrrhiza, Ginseng, Oryzae semen

## Efficacy
Anti-inflammatory, Antipruritic, Antipyretic

## Classification
Therapeutic category of drugs in Japan > 5  Crude drugs and Chinese medicine formulations > 52  Traditional Chinese medicines > 520  Traditional Chinese medicines > 5200  Traditional Chinese medicines
Classification of Japanese OTC drugs > Kampo preparations > 78 Kampo formulas (210 formulas)
Risk category of Japanese OTC drugs > Second-class OTC drugs > TCM formulas > Byakkokaninjinto
Traditional Chinese Medicine in Japan > Formulas > Formulas for clearing heat > Formulas for clearing heat
Traditional Chinese Medicine in Japan > Formulas > Formulas for replenishing Ying > Formulas for replenishing Ying
Drugs listed in the Japanese Pharmacopoeia > Crude drugs

## Comment
Therapeutic category: 5200
Product: D07035<JP>

## Cross-references
PubChem: 51091377
